Organism: Escherichia coli K-12 MG1655
Location: Cell inner membrane; Single-pass type II membrane protein; Periplasmic side (Potential)
General function: Secondary metabolites biosynthesis, transport and catabolism
Specific function: Part of the ABC transporter complex mlaFEDB that actively prevents phospholipid accumulation at the cell surface. Probably maintains lipid asymmetry in the outer membrane by retrograde trafficking of phospholipids from the outer membrane to the inner membrane

Metabolites:
CDP-DG(10:0/10:0); CDP-DG(10:0/12:0); CDP-DG(10:0/14:0); CDP-DG(10:0/15:0); CDP-DG(10:0/16:0); CDP-DG(10:0/16:1(9Z)); CDP-DG(10:0/18:0); CDP-DG(10:0/18:1(9Z)); CDP-DG(10:0/19:1(9Z)); CDP-DG(12:0/10:0); CDP-DG(12:0/14:0); CDP-DG(12:0/15:0); CDP-DG(12:0/16:0); CDP-DG(12:0/16:1(9Z)); CDP-DG(12:0/18:0); CDP-DG(12:0/18:1(9Z)); CDP-DG(12:0/19:1(9Z)); CDP-DG(14:0/10:0); CDP-DG(14:0/12:0); CDP-DG(14:0/15:0); CDP-DG(14:0/16:0); CDP-DG(14:0/16:1(9Z)); CDP-DG(14:0/18:0); CDP-DG(14:0/18:1(9Z)); CDP-DG(14:0/19:1(9Z)); CDP-DG(15:0/10:0); CDP-DG(15:0/12:0); CDP-DG(15:0/14:0); CDP-DG(15:0/15:0); CDP-DG(15:0/16:0); CDP-DG(15:0/16:1(9Z)); CDP-DG(15:0/18:0); CDP-DG(15:0/18:1(9Z)); CDP-DG(15:0/19:1(9Z)); CDP-DG(16:0/10:0); CDP-DG(16:0/12:0); CDP-DG(16:0/14:0); CDP-DG(16:0/15:0); CDP-DG(16:0/16:0); CDP-DG(16:0/16:1(9Z)); CDP-DG(16:0/18:0); CDP-DG(16:0/18:1(11Z)); CDP-DG(16:0/18:1(9Z)); CDP-DG(16:0/19:1(9Z)); CDP-DG(16:1(9Z)/10:0); CDP-DG(16:1(9Z)/12:0); CDP-DG(16:1(9Z)/14:0); CDP-DG(16:1(9Z)/15:0); CDP-DG(16:1(9Z)/16:0); CDP-DG(16:1(9Z)/18:0); CDP-DG(16:1(9Z)/18:1(9Z)); CDP-DG(16:1(9Z)/19:1(9Z)); CDP-DG(18:0/10:0); CDP-DG(18:0/12:0); CDP-DG(18:0/14:0); CDP-DG(18:0/15:0); CDP-DG(18:0/16:0); CDP-DG(18:0/16:1(9Z)); CDP-DG(18:0/18:0); CDP-DG(18:0/18:1(11Z)); CDP-DG(18:0/18:1(9Z)); CDP-DG(18:0/19:1(9Z)); CDP-DG(18:1(11Z)/16:0); CDP-DG(18:1(11Z)/18:0); CDP-DG(18:1(11Z)/18:1(11Z)); CDP-DG(18:1(11Z)/18:1(9Z)); CDP-DG(18:1(11Z)/22:6(4Z,7Z,10Z,13Z,16Z,19Z)); CDP-DG(18:1(9Z)/10:0); CDP-DG(18:1(9Z)/12:0); CDP-DG(18:1(9Z)/14:0); CDP-DG(18:1(9Z)/15:0); CDP-DG(18:1(9Z)/16:0); CDP-DG(18:1(9Z)/16:1(9Z)); CDP-DG(18:1(9Z)/18:0); CDP-DG(18:1(9Z)/18:1(11Z)); CDP-DG(18:1(9Z)/18:1(9Z)); CDP-DG(18:1(9Z)/19:1(9Z)); CDP-DG(19:1(9Z)/10:0); CDP-DG(19:1(9Z)/12:0); CDP-DG(19:1(9Z)/14:0); CDP-DG(19:1(9Z)/15:0); CDP-DG(19:1(9Z)/16:0); CDP-DG(19:1(9Z)/16:1(9Z)); CDP-DG(19:1(9Z)/18:0); CDP-DG(19:1(9Z)/18:1(9Z)); CDP-DG(19:1(9Z)/19:1(9Z)); CL(18:1(9Z)/18:1(9Z)/18:1(9Z)/18:1(9Z)); PA(16:0/16:0); PA(16:0/18:1(11Z)); PA(16:0/18:1(9Z)); PA(16:0/18:2(9Z,12Z)); PA(16:0e/18:0); PA(18:0/18:2(9Z,12Z)); PA(18:1(11Z)/18:1(11Z)); PA(18:1(11Z)/18:1(9Z)); PA(18:1(9Z)/18:1(11Z)); PA(18:1(9Z)/18:1(9Z)); PA(20:4(5Z,8Z,11Z,14Z)e/2:0); PA(P-16:0e/18:2(9Z,12Z)); PE(10:0(3-OH)/10:0(3-OH)); PE(10:0(3-OH)/10:0); PE(10:0(3-OH)/12:0(3-OH)); PE(10:0(3-OH)/12:0); PE(10:0(3-OH)/14:0(3-OH)); PE(10:0(3-OH)/14:0); PE(10:0(3-OH)/15:0); PE(10:0(3-OH)/15:0cyclo); PE(10:0(3-OH)/16:0); PE(10:0(3-OH)/16:1(9Z)); PE(10:0(3-OH)/17:0cycw7c); PE(10:0(3-OH)/18:1(9Z)); PE(10:0(3-OH)/19:0cycv8c); PE(10:0(3-OH)/19:iso); PE(10:0/10:0(3-OH)); PE(10:0/10:0); PE(10:0/12:0(3-OH)); PE(10:0/12:0); PE(10:0/14:0(3-OH)); PE(10:0/14:0); PE(10:0/15:0); PE(10:0/16:0); PE(10:0/16:1(9Z)); PE(10:0/17:0cycw7c); PE(10:0/18:0); PE(10:0/18:1(11Z)); PE(10:0/19:0cycw8c); PE(10:0/19:1(12Z)); PE(10:0/19:iso); PE(12:0(3-OH)/10:0(3-OH)); PE(12:0(3-OH)/10:0); PE(12:0(3-OH)/12:0(3-OH)); PE(12:0(3-OH)/12:0); PE(12:0(3-OH)/14:0(3-OH)); PE(12:0(3-OH)/14:0); PE(12:0(3-OH)/15:0); PE(12:0(3-OH)/15:0cyclo); PE(12:0(3-OH)/16:0); PE(12:0(3-OH)/16:1(9Z)); PE(12:0(3-OH)/17:0cycw7c); PE(12:0(3-OH)/18:1(9Z)); PE(12:0(3-OH)/19:0cycv8c); PE(12:0(3-OH)/19:iso); PE(12:0/10:0(3-OH)); PE(12:0/10:0); PE(12:0/12:0(3-OH)); PE(12:0/12:0); PE(12:0/14:0(3-OH)); PE(12:0/14:0); PE(12:0/15:0); PE(12:0/16:0); PE(12:0/16:1(9Z)); PE(12:0/17:0cycw7c); PE(12:0/18:0); PE(12:0/18:1(11Z)); PE(12:0/19:0cycw8c); PE(12:0/19:1(12Z)); PE(12:0/19:iso); PE(14:0(3-OH)/10:0(3-OH)); PE(14:0(3-OH)/10:0); PE(14:0(3-OH)/12:0(3-OH)); PE(14:0(3-OH)/12:0); PE(14:0(3-OH)/14:0(3-OH)); PE(14:0(3-OH)/14:0); PE(14:0(3-OH)/15:0); PE(14:0(3-OH)/15:0cyclo); PE(14:0(3-OH)/16:0); PE(14:0(3-OH)/16:1(9Z)); PE(14:0(3-OH)/17:0cycw7c); PE(14:0(3-OH)/18:1(9Z)); PE(14:0(3-OH)/19:0cycv8c); PE(14:0(3-OH)/19:iso); PE(14:0/10:0(3-OH)); PE(14:0/10:0); PE(14:0/12:0(3-OH)); PE(14:0/12:0); PE(14:0/14:0(3-OH)); PE(14:0/14:0); PE(14:0/16:0); PE(14:0/16:1(9Z)); PE(14:0/17:0); PE(14:0/17:0cycw7c); PE(14:0/18:1(11Z)); PE(14:0/19:0); PE(14:0/19:iso); PE(15:0/10:0(3-OH)); PE(15:0/10:0); PE(15:0/12:0(3-OH)); PE(15:0/12:0); PE(15:0/14:0(3-OH)); PE(15:0/17:0cycw7c); PE(15:0/19:iso); PE(15:0cyclo/10:0(3-OH)); PE(15:0cyclo/12:0(3-OH)); PE(15:0cyclo/14:0(3-OH)); PE(15:0cyclo/19:iso); PE(16:0/10:0(3-OH)); PE(16:0/10:0); PE(16:0/12:0(3-OH)); PE(16:0/12:0); PE(16:0/14:0(3-OH)); PE(16:0/14:0); PE(16:0/16:0); PE(16:0/16:1(9Z)); PE(16:0/17:0); PE(16:0/17:0cycw7c); PE(16:0/18:1(11Z)); PE(16:0/19:0); PE(16:0/19:0cycw8c); PE(16:0/19:iso); PE(16:1(9Z)/10:0(3-OH)); PE(16:1(9Z)/10:0); PE(16:1(9Z)/12:0(3-OH)); PE(16:1(9Z)/12:0); PE(16:1(9Z)/14:0(3-OH)); PE(16:1(9Z)/14:0); PE(16:1(9Z)/16:0); PE(16:1(9Z)/16:1(9Z)); PE(16:1(9Z)/17:0); PE(16:1(9Z)/18:1(11Z)); PE(16:1(9Z)/19:0); PE(16:1(9Z)/19:iso); PE(17:0/14:0); PE(17:0/16:0); PE(17:0/16:1(9Z)); PE(17:0/17:0); PE(17:0/18:1(11Z)); PE(17:0/19:0); PE(17:0cycw7c/10:0(3-OH)); PE(17:0cycw7c/10:0); PE(17:0cycw7c/12:0(3-OH)); PE(17:0cycw7c/12:0); PE(17:0cycw7c/14:0(3-OH)); PE(17:0cycw7c/17:0cycw7c); PE(17:0cycw7c/19:iso); PE(18:0/10:0); PE(18:0/12:0); PE(18:0/17:0cycw7c); PE(18:1(11Z)/10:0); PE(18:1(11Z)/12:0); PE(18:1(11Z)/14:0); PE(18:1(11Z)/16:0); PE(18:1(11Z)/16:1(9Z)); PE(18:1(11Z)/17:0); PE(18:1(11Z)/18:1(11Z)); PE(18:1(11Z)/19:0); PE(18:1(9Z)/10:0(3-OH)); PE(18:1(9Z)/12:0(3-OH)); PE(18:1(9Z)/14:0(3-OH)); PE(18:1(9Z)/19:iso); PE(19:0/14:0); PE(19:0/16:0); PE(19:0/16:1(9Z)); PE(19:0/17:0); PE(19:0/18:1(11Z)); PE(19:0/19:0); PE(19:0cycv8c/10:0(3-OH)); PE(19:0cycv8c/12:0(3-OH)); PE(19:0cycv8c/14:0(3-OH)); PE(19:0cycv8c/19:iso); PE(19:0cycw8c/10:0); PE(19:0cycw8c/12:0); PE(19:0cycw8c/17:0cycw7c); PE(19:1(12Z)/10:0); PE(19:1(12Z)/12:0); PE(19:iso/10:0(3-OH)); PE(19:iso/10:0); PE(19:iso/12:0(3-OH)); PE(19:iso/12:0); PE(19:iso/14:0(3-OH)); PE(19:iso/14:0); PE(19:iso/15:0); PE(19:iso/15:0cyclo); PE(19:iso/16:0); PE(19:iso/16:1(9Z)); PE(19:iso/17:0cycw7c); PE(19:iso/18:1(9Z)); PE(19:iso/19:0cycv8c); PE(19:iso/19:iso); PG(10:0(3-OH)/10:0(3-OH)); PG(10:0(3-OH)/10:0); PG(10:0(3-OH)/12:0(3-OH)); PG(10:0(3-OH)/12:0); PG(10:0(3-OH)/14:0(3-OH)); PG(10:0(3-OH)/14:0); PG(10:0(3-OH)/15:0); PG(10:0(3-OH)/15:0cyclo); PG(10:0(3-OH)/16:0); PG(10:0(3-OH)/16:1(9Z)); PG(10:0(3-OH)/17:0cycw7c); PG(10:0(3-OH)/18:1(9Z)); PG(10:0(3-OH)/19:0cycv8c); PG(10:0(3-OH)/19:iso); PG(10:0/10:0(3-OH)); PG(10:0/12:0(3-OH)); PG(10:0/14:0(3-OH)); PG(10:0/19:iso); PG(12:0(3-OH)/10:0(3-OH)); PG(12:0(3-OH)/10:0); PG(12:0(3-OH)/12:0(3-OH)); PG(12:0(3-OH)/12:0); PG(12:0(3-OH)/14:0(3-OH)); PG(12:0(3-OH)/14:0); PG(12:0(3-OH)/15:0); PG(12:0(3-OH)/15:0cyclo); PG(12:0(3-OH)/16:0); PG(12:0(3-OH)/16:1(9Z)); PG(12:0(3-OH)/17:0cycw7c); PG(12:0(3-OH)/18:1(9Z)); PG(12:0(3-OH)/19:0cycv8c); PG(12:0(3-OH)/19:iso); PG(12:0/10:0(3-OH)); PG(12:0/12:0(3-OH)); PG(12:0/14:0(3-OH)); PG(12:0/19:iso); PG(14:0(3-OH)/10:0(3-OH)); PG(14:0(3-OH)/10:0); PG(14:0(3-OH)/12:0(3-OH)); PG(14:0(3-OH)/12:0); PG(14:0(3-OH)/14:0(3-OH)); PG(14:0(3-OH)/14:0); PG(14:0(3-OH)/15:0); PG(14:0(3-OH)/15:0cyclo); PG(14:0(3-OH)/16:0); PG(14:0(3-OH)/16:1(9Z)); PG(14:0(3-OH)/17:0cycw7c); PG(14:0(3-OH)/18:1(9Z)); PG(14:0(3-OH)/19:0cycv8c); PG(14:0(3-OH)/19:iso); PG(14:0/10:0(3-OH)); PG(14:0/12:0(3-OH)); PG(14:0/14:0(3-OH)); PG(14:0/14:0); PG(14:0/16:0); PG(14:0/16:1(9Z)); PG(14:0/17:0); PG(14:0/17:0cycw7c); PG(14:0/18:1(11Z)); PG(14:0/19:0); PG(14:0/19:iso); PG(15:0/10:0(3-OH)); PG(15:0/12:0(3-OH)); PG(15:0/14:0(3-OH)); PG(15:0/17:0cycw7c); PG(15:0/19:iso); PG(15:0cyclo/10:0(3-OH)); PG(15:0cyclo/12:0(3-OH)); PG(15:0cyclo/14:0(3-OH)); PG(15:0cyclo/19:iso); PG(16:0/10:0(3-OH)); PG(16:0/12:0(3-OH)); PG(16:0/14:0(3-OH)); PG(16:0/14:0); PG(16:0/16:0); PG(16:0/16:1(9Z)); PG(16:0/17:0); PG(16:0/17:0cycw7c); PG(16:0/18:0); PG(16:0/18:1(11Z)); PG(16:0/19:0); PG(16:0/19:0cycw8c); PG(16:0/19:iso); PG(16:1(9Z)/10:0(3-OH)); PG(16:1(9Z)/12:0(3-OH)); PG(16:1(9Z)/14:0(3-OH)); PG(16:1(9Z)/14:0); PG(16:1(9Z)/16:0); PG(16:1(9Z)/16:1(9Z)); PG(16:1(9Z)/17:0); PG(16:1(9Z)/18:1(11Z)); PG(16:1(9Z)/19:0); PG(16:1(9Z)/19:iso); PG(17:0/14:0); PG(17:0/16:0); PG(17:0/16:1(9Z)); PG(17:0/17:0); PG(17:0/18:1(11Z)); PG(17:0/19:0); PG(17:0cycw7c/10:0(3-OH)); PG(17:0cycw7c/12:0(3-OH)); PG(17:0cycw7c/14:0(3-OH)); PG(17:0cycw7c/19:iso); PG(18:1(11Z)/14:0); PG(18:1(11Z)/16:0); PG(18:1(11Z)/16:1(9Z)); PG(18:1(11Z)/17:0); PG(18:1(11Z)/18:1(11Z)); PG(18:1(11Z)/19:0); PG(18:1(9Z)/10:0(3-OH)); PG(18:1(9Z)/12:0(3-OH)); PG(18:1(9Z)/14:0(3-OH)); PG(18:1(9Z)/19:iso); PG(19:0/14:0); PG(19:0/16:0); PG(19:0/16:1(9Z)); PG(19:0/17:0); PG(19:0/18:1(11Z)); PG(19:0/19:0); PG(19:0cycv8c/10:0(3-OH)); PG(19:0cycv8c/12:0(3-OH)); PG(19:0cycv8c/14:0(3-OH)); PG(19:0cycv8c/19:iso); PG(19:iso/10:0(3-OH)); PG(19:iso/10:0); PG(19:iso/12:0(3-OH)); PG(19:iso/12:0); PG(19:iso/14:0(3-OH)); PG(19:iso/14:0); PG(19:iso/15:0); PG(19:iso/15:0cyclo); PG(19:iso/16:0); PG(19:iso/16:1(9Z)); PG(19:iso/17:0cycw7c); PG(19:iso/18:1(9Z)); PG(19:iso/19:0cycv8c); PG(19:iso/19:iso); PS(10:0(3-OH)/10:0(3-OH)); PS(10:0(3-OH)/10:0); PS(10:0(3-OH)/12:0(3-OH)); PS(10:0(3-OH)/12:0); PS(10:0(3-OH)/14:0(3-OH)); PS(10:0(3-OH)/14:0); PS(10:0(3-OH)/15:0); PS(10:0(3-OH)/15:0cyclo); PS(10:0(3-OH)/16:0); PS(10:0(3-OH)/16:1(9Z)); PS(10:0(3-OH)/17:0cycw7c); PS(10:0(3-OH)/18:1(9Z)); PS(10:0(3-OH)/19:0cycv8c); PS(10:0(3-OH)/19:iso); PS(10:0/10:0(3-OH)); PS(10:0/12:0(3-OH)); PS(10:0/14:0(3-OH)); PS(10:0/19:iso); PS(12:0(3-OH)/10:0(3-OH)); PS(12:0(3-OH)/10:0); PS(12:0(3-OH)/12:0(3-OH)); PS(12:0(3-OH)/12:0); PS(12:0(3-OH)/14:0(3-OH)); PS(12:0(3-OH)/14:0); PS(12:0(3-OH)/15:0); PS(12:0(3-OH)/15:0cyclo); PS(12:0(3-OH)/16:0); PS(12:0(3-OH)/16:1(9Z)); PS(12:0(3-OH)/17:0cycw7c); PS(12:0(3-OH)/18:1(9Z)); PS(12:0(3-OH)/19:0cycv8c); PS(12:0(3-OH)/19:iso); PS(12:0/10:0(3-OH)); PS(12:0/12:0(3-OH)); PS(12:0/14:0(3-OH)); PS(12:0/19:iso); PS(14:0(3-OH)/10:0(3-OH)); PS(14:0(3-OH)/10:0); PS(14:0(3-OH)/12:0(3-OH)); PS(14:0(3-OH)/12:0); PS(14:0(3-OH)/14:0(3-OH)); PS(14:0(3-OH)/14:0); PS(14:0(3-OH)/15:0); PS(14:0(3-OH)/15:0cyclo); PS(14:0(3-OH)/16:0); PS(14:0(3-OH)/16:1(9Z)); PS(14:0(3-OH)/17:0cycw7c); PS(14:0(3-OH)/18:1(9Z)); PS(14:0(3-OH)/19:0cycv8c); PS(14:0(3-OH)/19:iso); PS(14:0/10:0(3-OH)); PS(14:0/12:0(3-OH)); PS(14:0/14:0(3-OH)); PS(14:0/14:0); PS(14:0/16:0); PS(14:0/16:1(9Z)); PS(14:0/17:0); PS(14:0/18:1(11Z)); PS(14:0/19:0); PS(14:0/19:iso); PS(15:0/10:0(3-OH)); PS(15:0/12:0(3-OH)); PS(15:0/14:0(3-OH)); PS(15:0/19:iso); PS(15:0cyclo/10:0(3-OH)); PS(15:0cyclo/12:0(3-OH)); PS(15:0cyclo/14:0(3-OH)); PS(15:0cyclo/19:iso); PS(16:0/10:0(3-OH)); PS(16:0/12:0(3-OH)); PS(16:0/14:0(3-OH)); PS(16:0/14:0); PS(16:0/16:0); PS(16:0/16:1(9Z)); PS(16:0/17:0); PS(16:0/18:1(11Z)); PS(16:0/19:0); PS(16:0/19:iso); PS(16:1(9Z)/10:0(3-OH)); PS(16:1(9Z)/12:0(3-OH)); PS(16:1(9Z)/14:0(3-OH)); PS(16:1(9Z)/14:0); PS(16:1(9Z)/16:0); PS(16:1(9Z)/16:1(9Z)); PS(16:1(9Z)/17:0); PS(16:1(9Z)/18:1(11Z)); PS(16:1(9Z)/19:0); PS(16:1(9Z)/19:iso); PS(17:0/14:0); PS(17:0/16:0); PS(17:0/16:1(9Z)); PS(17:0/17:0); PS(17:0/18:1(11Z)); PS(17:0/19:0); PS(17:0cycw7c/10:0(3-OH)); PS(17:0cycw7c/12:0(3-OH)); PS(17:0cycw7c/14:0(3-OH)); PS(17:0cycw7c/19:iso); PS(18:1(11Z)/14:0); PS(18:1(11Z)/16:0); PS(18:1(11Z)/16:1(9Z)); PS(18:1(11Z)/17:0); PS(18:1(11Z)/18:1(11Z)); PS(18:1(11Z)/19:0); PS(18:1(9Z)/10:0(3-OH)); PS(18:1(9Z)/12:0(3-OH)); PS(18:1(9Z)/14:0(3-OH)); PS(18:1(9Z)/19:iso); PS(19:0/14:0); PS(19:0/16:0); PS(19:0/16:1(9Z)); PS(19:0/17:0); PS(19:0/18:1(11Z)); PS(19:0/19:0); PS(19:0cycv8c/10:0(3-OH)); PS(19:0cycv8c/12:0(3-OH)); PS(19:0cycv8c/14:0(3-OH)); PS(19:0cycv8c/19:iso); PS(19:iso/10:0(3-OH)); PS(19:iso/10:0); PS(19:iso/12:0(3-OH)); PS(19:iso/12:0); PS(19:iso/14:0(3-OH)); PS(19:iso/14:0); PS(19:iso/15:0); PS(19:iso/15:0cyclo); PS(19:iso/16:0); PS(19:iso/16:1(9Z)); PS(19:iso/17:0cycw7c); PS(19:iso/18:1(9Z)); PS(19:iso/19:0cycv8c); PS(19:iso/19:iso)

References:
PMID 9278503, PMID 16738553, PMID 19383799

Protein: Probable phospholipid ABC transporter-binding protein mlaD (mlaD, b3193, UniProt P64604)